QRICH1: pathway-derived functional interactions
Reactome functional interaction network. Organism: Homo sapiens.

- QRICH1 is acted on by [expression control] BRCA1, ETS1.